EC 4.2.3.67: cis-muuroladiene synthase

Class: Lyases (EC 4.-.-.-) > Carbon-oxygen lyases (EC 4.2.-.-) > Acting on phosphates (EC 4.2.3.-)
Reaction catalysed:
- (2E,6E)-farnesyl diphosphate = cis-muurola-3,5-diene + diphosphate
- (2E,6E)-farnesyl diphosphate = cis-muurola-4(14),5-diene + diphosphate
Rhea reactions: (2E,6E)-farnesyl diphosphate = cis-muurola-3,5-diene + diphosphate (RHEA:29487); (2E,6E)-farnesyl diphosphate = cis-muurola-4(14),5-diene + diphosphate (RHEA:29491)
Comments:
- The recombinant enzyme from black peppermint (Mentha x piperita) gave a mixture of cis-muurola-3,5-diene (45%) and cis-muurola-4(14),5-diene (43%).
Cofactors recorded on its proteins: Mg(2+) (1)
Pathways recorded on its proteins:
- Secondary metabolite biosynthesis; terpenoid biosynthesis (1)

Swiss-Prot proteins (1 in 1 organisms):
- Mentha piperita (Peppermint) (Mentha aquatica x Mentha spicata): Q5W283
